HMG1, 3-hydroxy-3-methylglutaryl-coenzyme A reductase 1 (Arabidopsis thaliana)

Lipid-related gene in the LIPID MAPS Proteome Database (LMP009687). Gene ID 843982. UniProt P14891.

Synonyms: 3-HYDROXY-3-METHYLGLUTARYL COA REDUCTASE; 3-HYDROXY-3-METHYLGLUTARYL COA REDUCTASE 1; F15M4.1; HMG-COA REDUCTASE; HMG1; HMGR1; hydroxy methylglutaryl CoA reductase 1
EC Number: 1.1.1.34
Summary: Encodes a 3-hydroxy-3-methylglutaryl coenzyme A reductase, which is involved in melavonate biosynthesis and performs the first committed step in isoprenoid biosynthesis. Expression is activated in dark in leaf tissue but not controlled by light in the root (confine
Catalytic Activity: (R)-mevalonate + CoA + 2 NADP(+) = (S)-3- hydroxy-3-methylglutaryl-CoA + 2 NADPH. {ECO:0000255 PROSITE- ProRule:PRU10003}.
Disruption Phenotype: Dwarfing, early senescence, and sterility. 65% lower levels in triterpenoids content and 50% lower levels in sterol content. Hmg1 and hmg2 double mutants are lethal during male gametophyte development. {ECO:0000269 PubMed:14871314, ECO:0000269 PubMed:17917299, ECO:0000269 PubMed:19363204}.
Enzyme Regulation: Regulated at the post-translational level in response to alterations of sphingolipid and sterol biosynthetic pathways. Negatively regulated by a PP2A-dependent dephosphorylation occurring at a site different than Ser-577. Completely inhibited by mevinolin (IC(50) = 12.5 nM). {ECO:0000269 PubMed:19041104, ECO:0000269 PubMed:21478440, ECO:0000269 PubMed:23404890, ECO:0000269 PubMed:7588795}.
Function: Catalyzes the synthesis of mevalonate. The specific precursor of all isoprenoid compounds present in plants. {ECO:0000269 PubMed:14871314, ECO:0000269 PubMed:17917299, ECO:0000269 PubMed:19041104, ECO:0000269 PubMed:19363204}.
Induction: Down-regulated by light in immature leaves, but not in roots. Not regulated by myriocin, squalestatin or terbinafine. {ECO:0000269 PubMed:19041104, ECO:0000269 PubMed:8742338, ECO:0000269 PubMed:9107038}.
Pathway: Metabolic intermediate biosynthesis; (R)-mevalonate biosynthesis; (R)-mevalonate from acetyl-CoA: step 3/3.
Ptm: Reversibly inactivated by phosphorylation at Ser-577 by spinach or Brassica oleracea HMGR kinases in a cell-free system. Probably also phosphorylated at additional sites. {ECO:0000269 PubMed:10318703, ECO:0000269 PubMed:7588795}.
Similarity: Belongs to the HMG-CoA reductase family. {ECO:0000305}.
Subcellular Location: Isoform Long: Endoplasmic reticulum membrane; Multi-pass membrane protein.
Subcellular Location: Isoform Short: Endoplasmic reticulum membrane; Multi-pass membrane protein. Note=also observed within spherical structures located along the endoplasmic reticulum strands.
Subunit: Interacts (via N-terminus) with B''ALPHA and B''BETA. {ECO:0000269 PubMed:21478440}.
Tissue Specificity: Found in all tissues. Isoform Short is expressed at low levels specifically in flowers. Expressed in both the tapetum and microspores. {ECO:0000269 PubMed:19363204, ECO:0000269 PubMed:7496400, ECO:0000269 PubMed:8302869}.
KEGG pathways: Terpenoid backbone biosynthesis
Reactome pathways: Activation of gene expression by SREBF (SREBP); Cholesterol biosynthesis
GO function: hydroxymethylglutaryl-CoA reductase activity (IDA); hydroxymethylglutaryl-CoA reductase (NADPH) activity (IEA); NADP binding (IEA)
GO process: coenzyme A metabolic process (IEA); isopentenyl diphosphate biosynthetic process, mevalonate pathway (IDA); isoprenoid biosynthetic process (IEA); oxidation-reduction process (IDA); regulation of gene silencing by miRNA (IMP); sterol biosynthetic process (IMP)
GO component: endoplasmic reticulum (IDA); endoplasmic reticulum membrane (IDA); integral component of membrane (IEA)
Domains: Hydroxymethylglutaryl-CoA reductase, N-terminal; Hydroxymethylglutaryl-CoA reductase, class I/II; Hydroxymethylglutaryl-CoA reductase, class I/II, NAD/NADP-binding domain; Hydroxymethylglutaryl-CoA reductase, class I/II, catalytic domain; Hydroxymethylglutaryl-CoA reductase, class I/II, conserved site; Hydroxymethylglutaryl-CoA reductase, class I/II, substrate-binding domain; Hydroxymethylglutaryl-CoA reductase, eukaryotic/arcaheal type